IMP biosynthesis via de novo pathway in Lachnospira eligens (strain ATCC 27750 / DSM 3376 / VPI C15-48 / C15-B4) (Eubacterium eligens)

Class: Purine metabolism

Sub-pathway: 5-amino-1-(5-phospho-D-ribosyl)imidazole from N(2)-formyl-N(1)-(5-phospho-D-ribosyl)glycinamide
Step 2 of 2: Phosphoribosylformylglycinamidine cyclo-ligase, gene purM (EUBELI_00549), UniProt C4Z478, EC 6.3.3.1
  2-formamido-N(1)-(5-O-phospho-beta-D-ribosyl)acetamidine + ATP = 5-amino-1-(5-phospho-beta-D-ribosyl)imidazole + ADP + phosphate + H(+) [RHEA:23032]
  Location: Cytoplasm
  Evidence for the pathway: by sequence model

Sub-pathway: 5-amino-1-(5-phospho-D-ribosyl)imidazole-4-carboxamide from 5-amino-1-(5-phospho-D-ribosyl)imidazole-4-carboxylate
Step 1 of 2: Phosphoribosylaminoimidazole-succinocarboxamide synthase, gene purC (EUBELI_00451), UniProt C4Z3J8, EC 6.3.2.6
  5-amino-1-(5-phospho-D-ribosyl)imidazole-4-carboxylate + L-aspartate + ATP = (2S)-2-[5-amino-1-(5-phospho-beta-D-ribosyl)imidazole-4-carboxamido]succinate + ADP + phosphate + 2 H(+) [RHEA:22628]
  Evidence for the pathway: by sequence model
